Possible Homo sapiens genes, matched automatically to the figure's text: SLC2A4, PIK3CA, PIK3CB, PIK3CD, PIK3CG, PIK3R3, PIK3R4, PIK3R5, PIK3R6, PIK3R1, PIK3R2, AKT1, AKT2, AKT3, DST, AGFG1, RAB10, RAB11A, RAB11B, RAB12, RAB13, RAB14, RAB15, RAB17, RAB18, RAB19, RAB1A, RAB1B, RAB1C, RAB20, RAB21, RAB22A, RAB23, RAB24, RAB25, RAB26, RAB27A, RAB27B, RAB28, RAB2A, RAB2B, RAB30, RAB31, RAB32, RAB33A, RAB33B, RAB34, RAB35, RAB36, RAB37, RAB38, RAB39A, RAB39B, RAB3A, RAB3B, RAB3C, RAB3D, RAB40A, RAB40AL, RAB40B, RAB40C, RAB41, RAB42, RAB43, RAB44, RAB4A, RAB4B, RAB5A, RAB5B, RAB5C, RAB6A, RAB6B, RAB6C, RAB7A, RAB7B, RAB29, RAB8A, RAB8B, RAB9A, RAB9B, RABL2A, RABL2B, RABL3, IFT22, TBC1D4, IARS1, IRS1, IRS2, IRS4

Caption: Potential effects of bisphenol A (BPA) on the insulin-signaling pathway and glucose transport in skeletal muscle. Insulin-induced insulin receptor (IR) activation stimulates the phosphorylation of AKT and its substrate AS160. Activated AS160 elevates the GTP-bound forms of Rabs, which increases GLUT4 translocation, resulting in increased glucose uptake in skeletal muscle. However, BPA decreases glucose uptake by inhibiting the AKT/AS160/GLUT4 axis. Black arrows and red bars indicate activation and inhibition cascades, respectively. AS160; Akt substrate of 160 kDa (also known as TBC1D4); GLUT4, glucose transporter type 4; IR, insulin receptor; IRS-1, insulin receptor substrate-1; PI3K; phosphatidylinositol 3-kinase
Paper: Bisphenol A (BPA) and Cardiovascular or Cardiometabolic Diseases. Jeong-Hun Kang, et al. J Xenobiot. 2023 Dec;13(4). PMC10745077, F1
Pathway figure: Effects of bisphenol A (BPA) on the insulin-signaling pathway and glucose transport in skeletal muscle
